Curated chemical-gene interactions, Comparative Toxicogenomics Database
Organism: Daphnia magna

The compound results in increased expression of mRNA:
- VTG2 (PMID 21216345)

Compound: Piperonyl Butoxide (MeSH D010882)
